enabled by TCB2 Scer
Organism: Saccharomyces cerevisiae S288C
Type: Gene Ontology causal activity model
Gene products: TCB2

Steps, upstream to downstream:
1. activity of TCB2 [PMID 33205016]
   is causally upstream of or within step 2 (ER to Golgi ceramide transport) [PMID 33205016]
2. ER to Golgi ceramide transport
   input: ceramide [PMID 33205016]